Cytosolic 5'-nucleotidase 3 (gene NT5C3, UniProt Q9H0P0, HMDBP03189, locus 7p14.3); also called Cytosolic 5'-nucleotidase III, P5'N-1, P5N-1, PN-I, Pyrimidine 5'-nucleotidase 1, Uridine 5'-monophosphate hydrolase 1, cN-III, p36

Organism: Homo sapiens
Type: enzyme
EC: 3.1.3.5, 3.1.3.91
Location: Isoform 2:Endoplasmic reticulum
General function: Involved in magnesium ion binding
Specific function: Can act both as nucleotidase and as phosphotransferase.

Reactions
A 5'-ribonucleotide + Water = a ribonucleoside + Phosphate (experimental data)
reaction R00183 (experimental data)
reaction R00511 (experimental data)
reaction R00963 (experimental data)
reaction R01126 (experimental data)
reaction R01227 (experimental data)
reaction R01569 (experimental data)
reaction R01664 (experimental data)
reaction R01968 (experimental data)
reaction R02088 (experimental data)
reaction R02323 (experimental data)
reaction R02719 (experimental data)
reaction R03346 (experimental data)

Associated metabolites
Ergocalciferol; Deoxycytidine; Adenosine monophosphate; Adenosine; Deoxyguanosine; Cytidine; Cytidine monophosphate; Deoxyadenosine; Guanosine; Inosinic acid; Inosine; Nicotinamide ribotide; Thymidine; Uridine 5'-monophosphate; Uridine; Xanthosine; Nicotinamide riboside; Deoxyadenosine monophosphate; 2'-Deoxyguanosine 5'-monophosphate; Nicotinic acid mononucleotide; dCMP; 5-Thymidylic acid; Guanosine monophosphate; Phosphate; Xanthylic acid; Thymidine 3',5'-cyclic monophosphate; Water; Nicotinic acid ribonucleoside; Magnesium

Pathways
Nicotinate and nicotinamide metabolism (map00760); Purine metabolism (map00230); Pyrimidine metabolism (map00240)

Gene Ontology
Biological process: adenosine metabolic process; pyrimidine nucleobase metabolic process; pyrimidine nucleoside catabolic process; nucleotide metabolic process
Cellular component: mitochondrion; endoplasmic reticulum; cytosol
Component: cell part; cytoplasm; intracellular part
Function: cation binding; ion binding; metal ion binding; hydrolase activity, acting on ester bonds; binding; catalytic activity; hydrolase activity; phosphoric ester hydrolase activity; phosphatase activity; nucleotidase activity; 5'-nucleotidase activity; magnesium ion binding
Molecular function: 5'-nucleotidase activity; 2'-phosphotransferase activity; nucleotide binding; magnesium ion binding

References
PMID 14702039, PMID 15489334, PMID 11230166, PMID 11042152, PMID 12853948, PMID 10942414, PMID 11369620, PMID 15238149, PMID 8557639, PMID 15968458, PMID 17405878, PMID 12930399